Organism: Homo sapiens

Regulation collected from pathway and interaction resources:
1. CSNK2A1 (Casein kinase II subunit alpha) acts on [this gene product] [PhosphoSite, iPTMnet, phosphoELM; PMID 17545155]
2. LAMB3 (Laminin subunit beta-3) acts on [this gene product] [CellTalkDB, EMBRACE, Fantom5, STRING, iTALK; PMID 32196115]
3. LAMC2 (Laminin subunit gamma-2) acts on [this gene product] [CellTalkDB, Fantom5, STRING, iTALK; PMID 32196115]
4. Signalling regulators without a cited paper, each activates [this gene product]: SMO [Cui2007, Wang]
5. Phosphorylation at Ser542 by CSNK2A1 [PhosphoSite, phosphoELM]
6. Phosphorylation at Ser544 by CSNK2A1 [PhosphoSite, phosphoELM]
7. Binding partners, no direction known: ACTN1 [HPRD, Lit-BM-17, SPIKE; PMID 11739652, 16713569]; ACTN4 [HPRD, Lit-BM-17, SPIKE; PMID 11739652, 16713569]; AR [Cui2007, Wang]; [this gene product] [HINT, HPRD, NetPath; PMID 10637308, 8662839, 12482924]; CTNND1 [HPRD, Lit-BM-17; PMID 10321838]; DSP [CancerCellMap, Cui2007, HPRD, NetPath, Wang; PMID 12482924]; DST [BioGRID, Cui2007, HINT, HPRD, Lit-BM-17, NetPath, Wang; PMID 10637308, 12482924]; ITGA6 [CancerCellMap, Cui2007, HPRD, NetPath, SPIKE, Wang; PMID 11733063, 7790367, 9856810, 11739652, 9500991]; ITGB4 [BioGRID, CancerCellMap, Cui2007, HPRD, Lit-BM-17, NetPath, SPIKE, Wang; PMID 9500991, 12482924, 9087447, 9660880, 14668477, 16713569]; KRT18 [HPRD, Lit-BM-17; PMID 10022517]; PLEC [CancerCellMap, Cui2007, HPRD, NetPath, Wang; PMID 12482924]; PPL [HPRD, SPIKE; PMID 9521878, 16713569]; SMAD3 [Cui2007, Wang]; SMAD4 [Cui2007, Wang]

Intercellular roles and location: ecm, extracellular, intracellular, ligand, secreted, transmembrane, transmembrane predicted
NetPath pathways: Alpha6 Beta4 Integrin; Epidermal growth factor receptor (EGFR)

Target: COL17A1
Identifier: Q9UMD9
Protein name: Collagen alpha-1(XVII) chain